Pathway figure: IL-23/Th17 Pathway Axis in SAPHO
Paper: Case Report: Successful management of refractory SAPHO syndrome with guselkumab-upadacitinib combination. Di Jin, et al. Front Immunol. 2026 Feb 20;17(NA). PMC12963310, F4
Possible Homo sapiens genes, matched automatically to the figure's text: HMGB1, NLRP3, DCR, TYK2, JAK2, STAT4, STAT3

Caption: IL-23/Th17 Pathway Axis in SAPHO. When the skin is exposed to PAMPs or DAMPs, it activates cells such as dendritic cells (DCs), neutrophils (NEUs), B cells, macrophages, and fibroblasts via receptors including DCRs, TLRs, and NLRP3, which in turn secrete a variety of cytokines such as IL-12/23, TNF-α, IL-1β, IL-6, and IL-8. Among these, IL-12/23 activates T cells through multiple pathways including the JAK pathway, inducing their differentiation into Th17 and Th1 cells. Th17 cells then secrete IL-17, which acts on the body through the JAK pathway and other signaling cascades, thereby contributing to the development of palmoplantar pustulosis, psoriasis, and synovitis in SAPHO syndrome. In contrast, TNF-α are primarily involved in the pathogenesis of synovitis, psoriasis, and osteitis (11). IL-1β, IL-6, and IL-8 is secondary involved in the occurrence and development of Synovitis, acne, pustulosis, hyperostosis and osteitis
